Network: Glycolysis
KEGG network element N00731, Homo sapiens
Type: Reference

[Definition]
Glc-6P -- GPI >> PFK >> ALDO >> GAPDH >> PGK1/2 >> (PGAM,BPGM) >> ENO1/2/3/4 >> (PKLR,PKM) >> (LDH,LDHAL6) -> Lactate

[Steps]
1) Glc-6P (alpha-D-Glucose 6-phosphate) is converted or moved to Lactate ((S)-Lactate) by GPI, then PFK (PFKL, PFKM, PFKP), then ALDO (ALDOA, ALDOB, ALDOC), then GAPDH, then PGK1/2 (PGK1, PGK2), then (PGAM,BPGM) (PGAM4, PGAM1, PGAM2, BPGM), then ENO1/2/3/4 (ENO1, ENO2, ENO3, ENO4), then (PKLR,PKM), then (LDH,LDHAL6) (LDHA, LDHB, LDHC, LDHAL6A, LDHAL6B).

[Metabolites]
- alpha-D-Glucose 6-phosphate (C00668)
- (S)-Lactate (C00186)

[Genes]
- GPI; glucose-6-phosphate isomerase (GeneID 2821)
- PFKL; phosphofructokinase, liver type (GeneID 5211)
- PFKM; phosphofructokinase, muscle (GeneID 5213)
- PFKP; phosphofructokinase, platelet (GeneID 5214)
- ALDOA; aldolase, fructose-bisphosphate A (GeneID 226)
- ALDOB; aldolase, fructose-bisphosphate B (GeneID 229)
- ALDOC; aldolase, fructose-bisphosphate C (GeneID 230)
- GAPDH; glyceraldehyde-3-phosphate dehydrogenase (GeneID 2597)
- PGK1; phosphoglycerate kinase 1 (GeneID 5230)
- PGK2; phosphoglycerate kinase 2 (GeneID 5232)
- PGAM4; phosphoglycerate mutase family member 4 (GeneID 441531)
- PGAM1; phosphoglycerate mutase 1 (GeneID 5223)
- PGAM2; phosphoglycerate mutase 2 (GeneID 5224)
- BPGM; bisphosphoglycerate mutase (GeneID 669)
- ENO1; enolase 1 (GeneID 2023)
- ENO2; enolase 2 (GeneID 2026)
- ENO3; enolase 3 (GeneID 2027)
- ENO4; enolase 4 (GeneID 387712)
- PKLR; pyruvate kinase L/R (GeneID 5313)
- PKM; pyruvate kinase M1/2 (GeneID 5315)
- LDHA; lactate dehydrogenase A (GeneID 3939)
- LDHB; lactate dehydrogenase B (GeneID 3945)
- LDHC; lactate dehydrogenase C (GeneID 3948)
- LDHAL6A; lactate dehydrogenase A like 6A (GeneID 160287)
- LDHAL6B; lactate dehydrogenase A like 6B (GeneID 92483)

[Network maps]
- Glycogen metabolism (nt06017)

[Pathways]
- Glycolysis / Gluconeogenesis (hsa00010)
